Caption: Simplified scheme for monolignol synthesis. The main pathway in dicotyledonous plants is highlighted in black, involving phenylalanine ammonia-lyase (PAL), cinnamate 4-hydroxylase (C4H), 4-coumarate CoA ligase (4CL), p-hydroxycinnamoyl-CoA: quinate shikimate p-hydroxycinnamoyltransferase (HCT), p-coumarate 3-hydroxylase (C3H), caffeoyl-CoA O-methyltransferase (CCOMT), hydroxycinnamyl-CoA reductase (CCR), ferulate 5-hydroxylase (F5H), caffeate O-methyltransferase (COMT), and cinnamyl alcohol dehydrogenase (CAD). Alternate pathways are in light gray. H subunits are only minor lignin components in dicots. Adapted from Quentin et al. ().
Paper: Physiological and genomic basis of mechanical-functional trade-off in plant vasculature. Sonali Sengupta, et al. Front Plant Sci. 2014;5:224. PMC4035604, Figure 5
Pathway figure: Simplified scheme for monolignol synthesis
